Reaction: (S)-lactate (MNXM1371363) [side 1] + acetate (MNXM26) [side 2] = (S)-lactate (MNXM1371363) [side 2] + acetate (MNXM26) [side 1]
Mass and charge balanced. Transport between compartments.
Compounds:
- (S)-lactate (MNXM1371363; chebi:16651), C3H5O3, charge -1, SMILES C[C@H](O)C(=O)[O-]
- acetate (MNXM26; chebi:30089), C2H3O2, charge -1, SMILES CC(=O)[O-]

The same reaction in each source database:
- BiGG: Acetate [cytosol] + L-Lactate [extracellular] = L-Lactate [cytosol] + Acetate [extracellular]
- VMH: Acetate [extracellular] + L-lactate [cytosol] => Acetate [cytosol] + L-lactate [extracellular]

Names: Major Facilitator(MFS)
EC numbers: 2.A.1.13.1
Source identifiers: BiGG r2112, VMH r2112
MetaNetX MNXR106014
